terodiline
Homo sapiens, Comparative Toxicogenomics Database, MeSH C010637

Interactions in context:
- terodiline inhibits the reaction [KCNH2 protein results in increased transport of Thallium] (PMID 21158687)
